Curated chemical-gene interactions, Comparative Toxicogenomics Database
Organism: Caenorhabditis elegans

Effects on cell and tissue processes:
- [graphene oxide affects neurotransmitter biosynthetic process] which results in decreased abundance of the compound, in Body Regions (PMID 31862286)
- [lead nitrate affects neurotransmitter biosynthetic process] which results in decreased abundance of the compound, in Body Regions (PMID 31862286)
- [Valproic Acid affects neurotransmitter biosynthetic process] which results in decreased abundance of the compound, in Body Regions (PMID 31862286)
- [mesotrione results in increased tyrosine biosynthetic process] which results in increased abundance of the compound (PMID 36914009)
- [sulcotrione results in increased tyrosine biosynthetic process] which results in increased abundance of the compound (PMID 36914009)
- [graphene oxide affects tyrosine metabolic process] which results in decreased abundance of the compound, in Body Regions (PMID 31862286)
- [lead nitrate affects tyrosine metabolic process] which results in decreased abundance of the compound, in Body Regions (PMID 31862286)
- [Valproic Acid affects tyrosine metabolic process] which results in decreased abundance of the compound, in Body Regions (PMID 31862286)

Compound: Tyrosine (MeSH D014443)
